Ortholog: Herpesviridae cytoplasmic envelopment protein 1
KEGG ortholog K26022
Symbol: UL7

Pathways
- Virion - Herpesvirus (map03266)

Functional classification
- KEGG Orthology (KO) > Brite Hierarchies > Viral protein families > Viral proteins
- Viral proteins > dsDNA viruses > Human herpes simplex virus 1/2

References
- McGeoch DJ et al. The complete DNA sequence of the long unique region in the genome of herpes simplex virus type 1. J Gen Virol 69 ( Pt 7):1531-74 (1988) PMID:2839594
- Roller RJ and Fetters R. The herpes simplex virus 1 UL51 protein interacts with the UL7 protein and plays a role in its recruitment into the virion. J Virol 89:3112-22 (2015) PMID:25552711
